Pathway figure: Involvement of KRAS in cell survival and growth as well as in tumor microenvironment through MEK→ERK and PI3K signaling pathways
Paper: Novel therapeutic approaches for pancreatic cancer by combined targeting of RAF→MEK→ERK signaling and autophagy survival response. Faustino Mollinedo, et al. Ann Transl Med. 2019 Jul;7(Suppl 3):S153. PMC6685885, F2

Caption: Schematic model of the involvement of KRAS in cell survival and growth as well as in tumor microenvironment through MEK→ERK and PI3K signaling pathways. This schematic diagram depicts the main signaling processes triggered downstream KRAS, namely the MEK→ERK (orange) and PI3K (green) signaling, and their relationships with cell growth, cell survival and autophagy. Cross-activation and cross-inhibition processes, through direct and indirect ways, between these signaling routes are indicated. The MEK→ERK signaling pathway is also involved in effects on tumor microenvironment through a G-CSF-mediated recruitment of neutrophils (yellow). Major actions triggered by MEK→ERK signaling inhibition are indicated in the highlighted box. See text for further details.
